rdh1, retinol dehydrogenase 1 (Danio rerio)
===========================================

Lipid-related gene in the LIPID MAPS Proteome Database (LMP011631). Gene ID 378440. UniProt Q7ZUX4.

Synonyms: RDHB
Similarity: Belongs to the short-chain dehydrogenases/reductases (SDR) family.
GO function: retinol dehydrogenase activity (IDA)
GO process: embryonic heart tube development (IDA); embryonic pectoral fin morphogenesis (IMP); endocrine pancreas development (IMP); epithelial cell differentiation (IMP); exocrine pancreas development (IMP); oxidation-reduction process (IDA); retinal metabolic process (IDA); retinol metabolic process (IDA); skeletal system development (IMP)
Domains: Glucose/ribitol dehydrogenase; NAD(P)-binding domain; Short-chain dehydrogenase/reductase SDR